Organism: Streptococcus sanguinis (strain SK36)

Sub-pathway: D-galactose 6-phosphate and beta-D-glucose from lactose 6-phosphate
Step 1 of 1: 6-phospho-beta-galactosidase, gene lacG (SSA_1692), UniProt A3CPH0, EC 3.2.1.85
  a 6-phospho-beta-D-galactoside + H2O = D-galactose 6-phosphate + an alcohol [RHEA:24568]
  Evidence for the pathway: by sequence model

Pathway: lactose degradation (carbohydrate metabolism) in Streptococcus sanguinis (strain SK36).
